NADPH repair (prokaryotes) (MetaCyc pathway; reactions matched in BKMS-react)

1. (6R)-6beta-hydroxy-1,4,5,6-tetrahydronicotinamide-adenine dinucleotide phosphate = (6S)-6beta-hydroxy-1,4,5,6-tetrahydronicotinamide-adenine dinucleotide phosphate
   enzyme: NAD(P)H-hydrate epimerase (EC 5.1.99.6) [Homo sapiens NAXE; Mus musculus Naxe; Saccharomyces cerevisiae S288C NNR1; Escherichia coli K-12 nnr; Arabidopsis thaliana PPOX1]
   note: natural substrates
   ids: MetaCyc RXN-13142; BRENDA BR50342
2. ADP + (6S)-6beta-hydroxy-1,4,5,6-tetrahydronicotinamide-adenine dinucleotide phosphate = AMP + phosphate + NADPH
   enzyme: ADP-dependent NAD(P)H-hydrate dehydratase (EC 4.2.1.136) [Escherichia coli K-12 nnr; Bacillus subtilis subsp. subtilis str. 168 nnrD]
   note: natural substrates
   ids: MetaCyc RXN-13141; SABIO-RK 16107; BRENDA BR50329
3. NADPH + H2O = (R)-NADPHX
   enzyme: no enzyme assigned
   note: natural substrates
   ids: MetaCyc RXN-20456
4. NADPH + H2O = (S)-NADPHX
   enzyme: no enzyme assigned
   note: natural substrates
   ids: MetaCyc RXN-20457
Gene names in square brackets are Swiss-Prot proteins with that EC number.